Equation: (E)-cinnamate + NADH + O2 + H(+) = (2E)-3-(cis-5,6-dihydroxycyclohexa-1,3-dien-1-yl)prop-2-enoate + NAD(+)
Participants:
- (E)-cinnamate [trans-cinnamate]: CHEBI:15669; formula C9H7O2, charge -1; SMILES O=C([O-])/C=C/c1ccccc1
- NADH [NADH(2−)]: CHEBI:57945; formula C21H27N7O14P2, charge -2; SMILES NC(=O)C1=CN([C@@H]2O[C@H](COP(=O)([O-])OP(=O)([O-])OC[C@H]3O[C@@H](n4cnc5c(N)ncnc54)[C@H](O)[C@@H]3O)[C@@H](O)[C@H]2O)C=CC1
- O2 [dioxygen]: CHEBI:15379; formula O2, charge 0; SMILES O=O
- H(+) [hydron]: CHEBI:15378; formula H, charge 1; SMILES [H+]
- (2E)-3-(cis-5,6-dihydroxycyclohexa-1,3-dien-1-yl)prop-2-enoate [(E)-3-[(5S,6R)-5,6-dihydroxycyclohexa-1,3-dienyl]acrylate]: CHEBI:61451; formula C9H9O4, charge -1; SMILES O=C([O-])/C=C/C1=CC=C[C@H](O)[C@@H]1O
- NAD(+) [NAD(1−)]: CHEBI:57540; formula C21H26N7O14P2, charge -1; SMILES NC(=O)c1ccc[n+]([C@@H]2O[C@H](COP(=O)([O-])OP(=O)([O-])OC[C@H]3O[C@@H](n4cnc5c(N)ncnc54)[C@H](O)[C@@H]3O)[C@@H](O)[C@H]2O)c1
Reaction SMILES (left to right): O=C([O-])/C=C/C1=CC=CC=C1.NC(=O)C1=CN([C@@H]2O[C@H](COP(=O)([O-])OP(=O)([O-])OC[C@H]3O[C@@H](N4C=NC5=C4N=CN=C5N)[C@H](O)[C@@H]3O)[C@@H](O)[C@H]2O)C=CC1.O=O.[H+]>>O=C([O-])/C=C/C1=CC=C[C@H](O)[C@@H]1O.NC(=O)C1=CC=C[N+]([C@@H]2O[C@H](COP(=O)([O-])OP(=O)([O-])OC[C@H]3O[C@@H](N4C=NC5=C4N=CN=C5N)[C@H](O)[C@@H]3O)[C@@H](O)[C@H]2O)=C1
Status: approved, chemically balanced.

Enzymes curated in Swiss-Prot (27 proteins, 19 organisms):
- Escherichia coli (strain 55989 / EAEC): hcaF (B7LDD1; by sequence model)
- Escherichia coli (strain ATCC 8739 / DSM 1576 / NBRC 3972 / NCIMB 8545 / WDCM 00012 / Crooks): hcaF (B1IVT8; by sequence model)
- Escherichia coli (strain K12 / DH10B): hcaF (B1XB14; by sequence model)
- Escherichia coli (strain K12 / MC4100 / BW2952): hcaF (C4ZXB4; by sequence model)
- Escherichia coli (strain K12): hcaE (P0ABR5); hcaF (Q47140)
- Escherichia coli (strain SE11): hcaF (B6I5B2; by sequence model)
- Escherichia coli (strain SMS-3-5 / SECEC): hcaF (B1LNJ5; by sequence model)
- Escherichia coli O139:H28 (strain E24377A / ETEC): hcaF (A7ZPY2; by sequence model)
- Escherichia coli O157:H7: hcaE (P0ABR6); hcaF (Q8XA73; by sequence model)
- Escherichia coli O157:H7 (strain EC4115 / EHEC): hcaF (B5Z112; by sequence model)
- Escherichia coli O17:K52:H18 (strain UMN026 / ExPEC): hcaF (B7N6C6; by sequence model)
- Escherichia coli O7:K1 (strain IAI39 / ExPEC): hcaF (B7NRI8; by sequence model)
- Escherichia coli O8 (strain IAI1): hcaF (B7M7P2; by sequence model)
- Escherichia coli O9:H4 (strain HS): hcaE (A8A344; by sequence model); hcaF (A8A345; by sequence model)
- Photorhabdus laumondii subsp. laumondii (strain DSM 15139 / CIP 105565 / TT01) (Photorhabdus luminescens subsp. laumondii): hcaF (Q7N4V9; by sequence model); hcaE (Q7N4W0; by sequence model)
- Shigella boydii serotype 4 (strain Sb227): hcaF (Q31XV1; by sequence model); hcaE (Q31XV2; by sequence model)
- Shigella flexneri: hcaF (Q83K38; by sequence model); hcaE (Q83K39; by sequence model)
- Shigella flexneri serotype 5b (strain 8401): hcaF (Q0T1Y0; by sequence model); hcaE (Q0T1Y1; by sequence model)
- Shigella sonnei (strain Ss046): hcaF (Q3YZ14; by sequence model); hcaE (Q3YZ15; by sequence model)

Literature: PMID:9603882

Enzyme classification: EC 1.14.12.19, 3-phenylpropanoate dioxygenase
Cross-references: EcoCyc RXN-12072; MetaCyc RXN-12072; KEGG R06783
Rhea entry RHEA:25058.
